iAF1260: Pyruvate Metabolism
Organism: Escherichia coli str. K-12 substr. MG1655
9 reactions and 36 genes.

1. Acetate kinase (ACKr), EC 2.7.2.15, 2.7.2.1
   Acetate + ATP <=> Acetyl phosphate + ADP  (cytosol)
   Genes: purT [b1849] or ackA [b2296] or tdcD [b3115]

2. Phosphotransacetylase (PTAr), EC 2.3.1.8
   Acetyl-CoA + Phosphate <=> Acetyl phosphate + CoA  (cytosol)
   Genes: pta [b2297] or eutD [b2458]

3. Acetyl-CoA synthetase (ACS), EC 6.2.1.1
   Acetate + ATP + CoA => Acetyl-CoA + AMP + Diphosphate  (cytosol)
   Genes: acs [b4069]

4. Acetaldehyde dehydrogenase (acetylating) (ACALD), EC 1.2.1.10
   Acetaldehyde + CoA + NAD+ <=> Acetyl-CoA + H+ + NADH  (cytosol)
   Genes: adhE [b1241] or mhpF [b0351]

5. Alcohol dehydrogenase (ethanol) (ALCD2x), EC 1.1.1.71, 1.1.1.1
   Ethanol + NAD+ <=> Acetaldehyde + H+ + NADH  (cytosol)
   Genes: adhP [b1478] or frmA [b0356] or adhE [b1241]

6. D-lactate dehydrogenase (LDH_D), EC 1.1.1.28
   D-Lactate + NAD+ <=> H+ + NADH + Pyruvate  (cytosol)
   Genes: dld [b2133] or ldhA [b1380]

7. Pyruvate formate lyase (PFL), EC 2.3.1.54
   CoA + Pyruvate => Acetyl-CoA + Formate  (cytosol)
   Genes: (pflB [b0903] and pflA [b0902]) or ((pflB [b0903] and pflA [b0902]) and grcA [b2579]) or (pflD [b3951] and pflC [b3952]) or (tdcE [b3114] and pflA [b0902])

8. Formate-hydrogen lyase (FHL)
   Formate + H+ => CO2 + Hydrogen  (cytosol)
   Genes: (fdhF [b4079] and (hycE [b2721] and hycG [b2719] and hycF [b2720] and hycC [b2723] and hycD [b2722] and hycB [b2724])) or (fdhF [b4079] and (hyfB [b2482] and hyfA [b2481] and hyfE [b2485] and hyfJ [b2490] and hyfH [b2488] and hyfI [b2489] and hyfG [b2487] and hyfF [b2486] and hyfC [b2483] and hyfD [b2484])) Closed in the default model.

9. Oxaloacetate decarboxylase (OAADC), EC 4.1.1.3, 1.1.1.38, 1.1.1.40
   H+ + Oxaloacetate => CO2 + Pyruvate  (cytosol)
   Genes: eda [b1850]

Genes: purT, ackA, tdcD, adhE, mhpF, acs, adhP, frmA, fdhF, hycE, hycG, hycF, hycC, hycD, hycB, hyfB, hyfA, hyfE, hyfJ, hyfH, hyfI, hyfG, hyfF, hyfC, hyfD, dld, ldhA, eda, pflB, pflA, grcA, pflD, pflC, tdcE, pta, eutD